Organism: Saccharomyces cerevisiae S288C
EC: 2.1.1.201
Location: Mitochondrion
General function: Involved in methyltransferase activity
Specific function: Converts DDMQH2 into DMQH2

## Metabolites
2-Hexaprenyl-6-methoxy-1,4-benzoquinone; S-Adenosylhomocysteine; S-Adenosylmethionine; 2-Octaprenyl-3-methyl-6-methoxy-1,4-benzoquinol

## Gene Ontology
Function: transferase activity; transferase activity, transferring one-carbon groups; methyltransferase activity; catalytic activity

## References
PMID 9169872, PMID 17322287, PMID 9083049, PMID 14562095, PMID 14562106

Protein: Ubiquinone biosynthesis methyltransferase COQ5, mitochondrial (COQ5, YML110C, UniProt P49017)